OLFM1: pathway-derived functional interactions
Reactome functional interaction network. Organism: Homo sapiens.

OLFM1 is acted on by [expression control] EP300.